Reaction: CDP (MNXM1102191) + phytyl diphosphate (MNXM741281) = CTP (MNXM1103718) + phytyl phosphate (MNXM12689)
Mass and charge balanced.
Compounds:
- CDP (MNXM1102191; chebi:58069), C9H12N3O11P2, charge -3, SMILES NC1=NC(=O)N([C@@H]2O[C@H](COP(=O)([O-])OP(=O)([O-])[O-])[C@@H](O)[C@H]2O)C=C1
- phytyl diphosphate (MNXM741281; chebi:75434), C20H39O7P2, charge -3, SMILES C/C(=C\COP(=O)([O-])OP(=O)([O-])[O-])CCC[C@H](C)CCC[C@H](C)CCCC(C)C
- CTP (MNXM1103718; chebi:37563), C9H12N3O14P3, charge -4, SMILES NC1=NC(=O)N([C@@H]2O[C@H](COP(=O)([O-])OP(=O)([O-])OP(=O)([O-])[O-])[C@@H](O)[C@H]2O)C=C1
- phytyl phosphate (MNXM12689; chebi:75483), C20H39O4P, charge -2, SMILES C/C(=C\COP(=O)([O-])[O-])CCC[C@H](C)CCC[C@H](C)CCCC(C)C

The same reaction in each source database:
- Rhea: phytyl phosphate + CTP = phytyl diphosphate + CDP
- ModelSEED: CTP + H+ + phytolmonophosphate = CDP + Phytyl diphosphate

Names: RXN-7763.c.metaexp.CDP_CTP; RXN-7763.d.metaexp.CDP_CTP; RXN-7763.e.metaexp.CDP_CTP
EC numbers: 2.7.4.-
Source identifiers: Rhea 49276, ModelSEED rxn37294, ModelSEED rxn37304, ModelSEED rxn37314
MetaNetX MNXR169352
